pathway: Riboflavin metabolism

ModelSEED model template for core metabolism, version 6. Each reaction is followed by the functional roles that bring it into a model.

ATP + Riboflavin <=> ADP + FMN + H+ (rxn00392; conditional)
  requires: Riboflavin kinase (EC 2.7.1.26)
ATP + FMN => PPi + FAD (rxn00122; conditional)
  requires: FMN adenylyltransferase (EC 2.7.7.2) OR FMN adenylyltransferase, type 3 archaeal (EC 2.7.7.2)
D-Ribulose5-phosphate => Formate + H+ + 3-4-dihydroxy-2-butanone4-phosphate (rxn05040; conditional)
  requires: 3,4-dihydroxy-2-butanone 4-phosphate synthase (EC 4.1.99.12)